Drug group: Diethylstilbestrol
KEGG drug group DG00466

[Class]
  Hormonal agent
  DG01584  Estrogen receptor agonist

[Members]
  D00577  Diethylstilbestrol (USP/INN)
  D00946  Diethylstilbestrol diphosphate (USP); Fosfestrol (JAN/INN)
  D07826  Hexestrol diphosphate sodium

[Comment]
  ATC code: G03CB02 G03CC05 L02AA01 L02AA04
